Organism: Homo sapiens

Ligands in cell-cell communication lists:
- Halothane: listed by MetaLinksDB; metabolite activation; score 800
- Isoflurane: listed by MetaLinksDB; metabolite activation; score 800

Receptor: ATP5F1D
Protein name: ATP synthase F(1) complex subunit delta, mitochondrial